MAX: innate immunity interactions
Curated in InnateDB. Organism: Homo sapiens.

MAX interacts with EGR1 (physical association; MAX dna). chromatin immunoprecipitation assay, prostate cancer cell line, PMID 19032775